Organism: Methanobrevibacter smithii (strain ATCC 35061 / DSM 861 / OCM 144 / PS)

Sub-pathway: 5-amino-1-(5-phospho-D-ribosyl)imidazole from N(2)-formyl-N(1)-(5-phospho-D-ribosyl)glycinamide
Step 1 of 2: Phosphoribosylformylglycinamidine synthase subunit PurL, gene purL (Msm_1342), UniProt A5UMW9, EC 6.3.5.3
  N(2)-formyl-N(1)-(5-phospho-beta-D-ribosyl)glycinamide + L-glutamine + ATP + H2O = 2-formamido-N(1)-(5-O-phospho-beta-D-ribosyl)acetamidine + L-glutamate + ADP + phosphate + H(+) [RHEA:17129]
  Location: Cytoplasm
  Function: Part of the phosphoribosylformylglycinamidine synthase complex involved in the purines biosynthetic pathway. Catalyzes the ATP-dependent conversion of formylglycinamide ribonucleotide (FGAR) and glutamine to yield formylglycinamidine ribonucleotide (FGAM) and glutamate. The FGAM synthase complex is composed of three subunits. PurQ produces an ammonia molecule by converting glutamine to glutamate. PurL transfers the ammonia molecule to FGAR to form FGAM in an ATP-dependent manner. PurS interacts with PurQ and PurL and is thought to assist in the transfer of the ammonia molecule from PurQ to PurL.
  Evidence for the pathway: by sequence model
Step 2 of 2: Phosphoribosylformylglycinamidine cyclo-ligase, gene purM (Msm_1039), UniProt A5UM16, EC 6.3.3.1
  2-formamido-N(1)-(5-O-phospho-beta-D-ribosyl)acetamidine + ATP = 5-amino-1-(5-phospho-beta-D-ribosyl)imidazole + ADP + phosphate + H(+) [RHEA:23032]
  Location: Cytoplasm
  Evidence for the pathway: by sequence model

Sub-pathway: 5-amino-1-(5-phospho-D-ribosyl)imidazole-4-carboxamide from 5-amino-1-(5-phospho-D-ribosyl)imidazole-4-carboxylate
Step 1 of 2: Phosphoribosylaminoimidazole-succinocarboxamide synthase, gene purC (Msm_1547), UniProt A5UNH4, EC 6.3.2.6
  5-amino-1-(5-phospho-D-ribosyl)imidazole-4-carboxylate + L-aspartate + ATP = (2S)-2-[5-amino-1-(5-phospho-beta-D-ribosyl)imidazole-4-carboxamido]succinate + ADP + phosphate + 2 H(+) [RHEA:22628]
  Evidence for the pathway: by sequence model

Sub-pathway: 5-formamido-1-(5-phospho-D-ribosyl)imidazole-4-carboxamide from 5-amino-1-(5-phospho-D-ribosyl)imidazole-4-carboxamide (formate route)
Step 1 of 1: 5-formaminoimidazole-4-carboxamide-1-(beta)-D-ribofuranosyl 5'-monophosphate synthetase, gene purP (Msm_0506), UniProt A5UKI3, EC 6.3.4.23
  5-amino-1-(5-phospho-beta-D-ribosyl)imidazole-4-carboxamide + formate + ATP = 5-formamido-1-(5-phospho-D-ribosyl)imidazole-4-carboxamide + ADP + phosphate [RHEA:24836]
  Cofactors: Mg(2+), Mn(2+)
  Function: Catalyzes the ATP- and formate-dependent formylation of 5-aminoimidazole-4-carboxamide-1-beta-d-ribofuranosyl 5'-monophosphate (AICAR) to 5-formaminoimidazole-4-carboxamide-1-beta-d-ribofuranosyl 5'-monophosphate (FAICAR) in the absence of folates.
  Evidence for the pathway: by sequence model

Sub-pathway: IMP from 5-formamido-1-(5-phospho-D-ribosyl)imidazole-4-carboxamide
Step 1 of 1: IMP cyclohydrolase, gene purO (Msm_0976), UniProt A5ULV3, EC 3.5.4.10
  IMP + H2O = 5-formamido-1-(5-phospho-D-ribosyl)imidazole-4-carboxamide [RHEA:18445]
  Function: Catalyzes the cyclization of 5-formylamidoimidazole-4-carboxamide ribonucleotide to IMP.
  Evidence for the pathway: by sequence model

Sub-pathway: N(1)-(5-phospho-D-ribosyl)glycinamide from 5-phospho-alpha-D-ribose 1-diphosphate
Step 2 of 2: Phosphoribosylamine--glycine ligase, gene purD (Msm_1227), UniProt A5UMK4, EC 6.3.4.13
  5-phospho-beta-D-ribosylamine + glycine + ATP = N(1)-(5-phospho-beta-D-ribosyl)glycinamide + ADP + phosphate + H(+) [RHEA:17453]
  Cofactors: Mg(2+), Mn(2+)
  Evidence for the pathway: by sequence model

Pathway: IMP biosynthesis via de novo pathway (purine metabolism) in Methanobrevibacter smithii (strain ATCC 35061 / DSM 861 / OCM 144 / PS).
